Organism: Pseudomonas aeruginosa PAO1
Location: Cell membrane; Peripheral membrane protein (Probable)
General function: Involved in catalytic activity
Specific function: Catalyzes, in vitro, the phosphatidyl group transfer from one phosphatidylglycerol molecule to another to form cardiolipin (CL) (diphosphatidylglycerol) and glycerol. Can also catalyze phosphatidyl group transfer to water to form phosphatidate. Catalyzes little, if any, cardiolipin synthesis in vivo, even when the expression level is very high

Reactions:
Phosphatidylglycerol + CDP-diacylglycerol <=> Cardiolipin + Cytidine monophosphate
2 Phosphatidylglycerol <=> Cardiolipin + Glycerol
PG(18:2(9Z,12Z)/18:2(9Z,12Z)) => CL(18:2(9Z,12Z)/18:2(9Z,12Z)/18:2(9Z,12Z)/18:2(9Z,12Z)) + Glycerol
PG(14:0/14:0) => Glycerol + cardiolipin (tetratetradecanoyl, n-C14:0)
2 PG(16:1(9Z)/16:1(9Z)) => Glycerol + cardiolipin (tetrahexadec-9-enoyl, n-C16:1)
PG(19:0cycv8c/19:iso) => Glycerol + CL(19:0cycv8c/19:0cycv8c/19:0cycv8c/19:0cycv8c)
2 PG(12:0/12:0) => Glycerol + cardiolipin (tetradodecanoyl, n-C12:0)
an L-1-phosphatidyl-glycerol <=> a cardiolipin + Glycerol
2 Phosphatidylglycerol => diphosphatidylglycerol + Glycerol

Metabolites:
CL(10:0(3-OH)/10:0/10:0(3-OH)/10:0); CL(10:0(3-OH)/12:0(3-OH)/10:0(3-OH)/12:0(3-OH)); CL(10:0(3-OH)/12:0/10:0(3-OH)/12:0); CL(10:0(3-OH)/15:0cyclo/10:0(3-OH)/15:0cyclo); CL(10:0(3-OH)/16:0/10:0(3-OH)/16:0); CL(10:0(3-OH)/16:1(9Z)/10:0(3-OH)/16:1(9Z)); CL(10:0(3-OH)/17:0cycw7c/10:0(3-OH)/17:0cycw7c); CL(10:0(3-OH)/19:0cycv8c/10:0(3-OH)/19:0cycv8c); CL(10:0(3-OH)/19:iso/10:0(3-OH)/19:iso); CL(10:0/10:0(3-OH)/10:0/10:0(3-OH)); CL(10:0/12:0(3-OH)/10:0/12:0(3-OH)); CL(12:0(3-OH)/10:0(3-OH)/12:0(3-OH)/10:0(3-OH)); CL(12:0(3-OH)/10:0/12:0(3-OH)/10:0); CL(12:0(3-OH)/14:0(3-OH)/12:0(3-OH)/14:0(3-OH)); CL(12:0(3-OH)/14:0/12:0(3-OH)/14:0); CL(12:0(3-OH)/15:0/12:0(3-OH)/15:0); CL(12:0(3-OH)/15:0cyclo/12:0(3-OH)/15:0cyclo); CL(12:0(3-OH)/17:0cycw7c/12:0(3-OH)/17:0cycw7c); CL(12:0(3-OH)/18:1(9Z)/12:0(3-OH)/18:1(9Z)); CL(12:0(3-OH)/19:0cycv8c/12:0(3-OH)/19:0cycv8c); CL(12:0(3-OH)/19:iso/12:0(3-OH)/19:iso); CL(12:0/10:0(3-OH)/12:0/10:0(3-OH)); CL(12:0/14:0(3-OH)/12:0/14:0(3-OH)); CL(12:0/19:iso/12:0/19:iso); CL(14:0(3-OH)/12:0(3-OH)/14:0(3-OH)/12:0(3-OH)); CL(14:0(3-OH)/12:0/14:0(3-OH)/12:0); CL(14:0(3-OH)/16:1(9Z)/14:0(3-OH)/16:1(9Z)); CL(14:0(3-OH)/17:0cycw7c/14:0(3-OH)/17:0cycw7c); CL(14:0/12:0(3-OH)/14:0/12:0(3-OH)); CL(14:0/15:0cyclo/14:0/17:0cycw7c); CL(14:0/15:0cyclo/17:0cycw7c/14:0); CL(14:0/16:0/14:0/16:0); CL(14:0/16:0/14:0/16:1(9Z)); CL(14:0/16:0/14:0/18:1(9Z)); CL(14:0/16:0/14:0/19:0cycv8c); CL(14:0/16:0/16:1(9Z)/14:0); CL(14:0/16:0/18:1(9Z)/14:0); CL(14:0/16:0/19:0cycv8c/14:0); CL(14:0/16:1(9Z)/14:0/16:1(9Z)); CL(14:0/16:1(9Z)/14:0/18:1(9Z)); CL(14:0/16:1(9Z)/14:0/19:0cycv8c); CL(14:0/16:1(9Z)/18:1(9Z)/14:0); CL(14:0/16:1(9Z)/19:0cycv8c/14:0); CL(14:0/18:1(9Z)/14:0/14:0); CL(14:0/18:1(9Z)/14:0/17:0cycw7c); CL(14:0/18:1(9Z)/14:0/18:1(9Z)); CL(14:0/18:1(9Z)/14:0/19:0cycv8c); CL(14:0/18:1(9Z)/17:0cycw7c/14:0); CL(14:0/18:1(9Z)/19:0cycv8c/14:0); CL(14:0/19:0cycv8c/14:0/17:0cycw7c); CL(14:0/19:0cycv8c/14:0/19:0cycv8c); CL(14:0/19:0cycv8c/17:0cycw7c/14:0); CL(15:0/10:0(3-OH)/15:0/10:0(3-OH)); CL(15:0/12:0(3-OH)/15:0/12:0(3-OH)); CL(15:0cyclo/10:0(3-OH)/15:0cyclo/10:0(3-OH)); CL(15:0cyclo/14:0/14:0/17:0cycw7c); CL(15:0cyclo/14:0/16:1(9Z)/16:1(9Z)); CL(15:0cyclo/14:0/17:0cycw7c/14:0); CL(15:0cyclo/14:0/17:0cycw7c/17:0cycw7c); CL(15:0cyclo/14:0/18:1(9Z)/18:1(9Z)); CL(15:0cyclo/14:0/19:0cycv8c/19:0cycv8c); CL(15:0cyclo/15:0cyclo/14:0/16:0); CL(15:0cyclo/15:0cyclo/14:0/16:1(9Z)); CL(15:0cyclo/15:0cyclo/14:0/18:1(9Z)); CL(15:0cyclo/15:0cyclo/14:0/19:0cycv8c); CL(15:0cyclo/15:0cyclo/15:0cyclo/15:0cyclo); CL(15:0cyclo/15:0cyclo/15:0cyclo/18:1(9Z)); CL(15:0cyclo/15:0cyclo/15:0cyclo/19:0cycv8c); CL(15:0cyclo/15:0cyclo/16:0/14:0); CL(15:0cyclo/15:0cyclo/16:0/16:1(9Z)); CL(15:0cyclo/15:0cyclo/16:0/17:0cycw7c); CL(15:0cyclo/15:0cyclo/16:0/18:1(9Z)); CL(15:0cyclo/15:0cyclo/16:0/19:0cycv8c); CL(15:0cyclo/15:0cyclo/16:1(9Z)/14:0); CL(15:0cyclo/15:0cyclo/16:1(9Z)/16:0); CL(15:0cyclo/15:0cyclo/16:1(9Z)/16:1(9Z)); CL(15:0cyclo/15:0cyclo/16:1(9Z)/17:0cycw7c); CL(15:0cyclo/15:0cyclo/16:1(9Z)/18:1(9Z)); CL(15:0cyclo/15:0cyclo/16:1(9Z)/19:0cycv8c); CL(15:0cyclo/15:0cyclo/17:0cycw7c/16:0); CL(15:0cyclo/15:0cyclo/17:0cycw7c/16:1(9Z)); CL(15:0cyclo/15:0cyclo/17:0cycw7c/17:0cycw7c); CL(15:0cyclo/15:0cyclo/17:0cycw7c/18:1(9Z)); CL(15:0cyclo/15:0cyclo/17:0cycw7c/19:0cycv8c); CL(15:0cyclo/15:0cyclo/18:1(9Z)/14:0); CL(15:0cyclo/15:0cyclo/18:1(9Z)/15:0cyclo); CL(15:0cyclo/15:0cyclo/18:1(9Z)/16:0); CL(15:0cyclo/15:0cyclo/18:1(9Z)/16:1(9Z)); CL(15:0cyclo/15:0cyclo/18:1(9Z)/17:0cycw7c); CL(15:0cyclo/15:0cyclo/18:1(9Z)/18:1(9Z)); CL(15:0cyclo/15:0cyclo/18:1(9Z)/19:0cycv8c); CL(15:0cyclo/15:0cyclo/19:0cycv8c/14:0); CL(15:0cyclo/15:0cyclo/19:0cycv8c/15:0cyclo); CL(15:0cyclo/15:0cyclo/19:0cycv8c/16:0); CL(15:0cyclo/15:0cyclo/19:0cycv8c/16:1(9Z)); CL(15:0cyclo/15:0cyclo/19:0cycv8c/17:0cycw7c); CL(15:0cyclo/15:0cyclo/19:0cycv8c/18:1(9Z)); CL(15:0cyclo/15:0cyclo/19:0cycv8c/19:0cycv8c); CL(15:0cyclo/16:0/14:0/15:0cyclo); CL(15:0cyclo/16:0/15:0cyclo/14:0); CL(15:0cyclo/16:0/15:0cyclo/16:1(9Z)); CL(15:0cyclo/16:0/15:0cyclo/17:0cycw7c); CL(15:0cyclo/16:0/15:0cyclo/18:1(9Z)); CL(15:0cyclo/16:0/15:0cyclo/19:0cycv8c); CL(15:0cyclo/16:0/16:0/16:0); CL(15:0cyclo/16:0/16:0/16:1(9Z)); CL(15:0cyclo/16:0/16:0/17:0cycw7c); CL(15:0cyclo/16:0/16:0/18:1(9Z)); CL(15:0cyclo/16:0/16:0/19:0cycv8c); CL(15:0cyclo/16:0/16:1(9Z)/15:0cyclo); CL(15:0cyclo/16:0/16:1(9Z)/16:0); CL(15:0cyclo/16:0/16:1(9Z)/16:1(9Z)); CL(15:0cyclo/16:0/17:0cycw7c/15:0cyclo); CL(15:0cyclo/16:0/17:0cycw7c/16:0); CL(15:0cyclo/16:0/17:0cycw7c/17:0cycw7c); CL(15:0cyclo/16:0/18:1(9Z)/15:0cyclo); CL(15:0cyclo/16:0/18:1(9Z)/16:0); CL(15:0cyclo/16:0/18:1(9Z)/18:1(9Z)); CL(15:0cyclo/16:0/19:0cycv8c/15:0cyclo); CL(15:0cyclo/16:0/19:0cycv8c/16:0); CL(15:0cyclo/16:0/19:0cycv8c/19:0cycv8c); CL(15:0cyclo/16:1(9Z)/14:0/15:0cyclo); CL(15:0cyclo/16:1(9Z)/14:0/16:1(9Z)); CL(15:0cyclo/16:1(9Z)/15:0cyclo/14:0); CL(15:0cyclo/16:1(9Z)/15:0cyclo/16:1(9Z)); CL(15:0cyclo/16:1(9Z)/15:0cyclo/17:0cycw7c); CL(15:0cyclo/16:1(9Z)/15:0cyclo/18:1(9Z)); CL(15:0cyclo/16:1(9Z)/15:0cyclo/19:0cycv8c); CL(15:0cyclo/16:1(9Z)/16:0/16:0); CL(15:0cyclo/16:1(9Z)/16:0/16:1(9Z)); CL(15:0cyclo/16:1(9Z)/16:1(9Z)/14:0); CL(15:0cyclo/16:1(9Z)/16:1(9Z)/15:0cyclo); CL(15:0cyclo/16:1(9Z)/16:1(9Z)/16:0); CL(15:0cyclo/16:1(9Z)/16:1(9Z)/16:1(9Z)); CL(15:0cyclo/16:1(9Z)/16:1(9Z)/17:0cycw7c); CL(15:0cyclo/16:1(9Z)/16:1(9Z)/18:1(9Z)); CL(15:0cyclo/16:1(9Z)/16:1(9Z)/19:0cycv8c); CL(15:0cyclo/16:1(9Z)/17:0cycw7c/15:0cyclo); CL(15:0cyclo/16:1(9Z)/17:0cycw7c/16:1(9Z)); CL(15:0cyclo/16:1(9Z)/17:0cycw7c/17:0cycw7c); CL(15:0cyclo/16:1(9Z)/18:1(9Z)/15:0cyclo); CL(15:0cyclo/16:1(9Z)/18:1(9Z)/16:1(9Z)); CL(15:0cyclo/16:1(9Z)/18:1(9Z)/18:1(9Z)); CL(15:0cyclo/16:1(9Z)/19:0cycv8c/15:0cyclo); CL(15:0cyclo/16:1(9Z)/19:0cycv8c/16:1(9Z)); CL(15:0cyclo/16:1(9Z)/19:0cycv8c/19:0cycv8c); CL(15:0cyclo/17:0cycw7c/14:0/14:0); CL(15:0cyclo/17:0cycw7c/14:0/17:0cycw7c); CL(15:0cyclo/17:0cycw7c/15:0cyclo/17:0cycw7c); CL(15:0cyclo/17:0cycw7c/16:0/16:0); CL(15:0cyclo/17:0cycw7c/16:0/17:0cycw7c); CL(15:0cyclo/17:0cycw7c/16:1(9Z)/16:1(9Z)); CL(15:0cyclo/17:0cycw7c/16:1(9Z)/17:0cycw7c); CL(15:0cyclo/17:0cycw7c/17:0cycw7c/14:0); CL(15:0cyclo/17:0cycw7c/17:0cycw7c/15:0cyclo); CL(15:0cyclo/17:0cycw7c/17:0cycw7c/16:0); CL(15:0cyclo/17:0cycw7c/17:0cycw7c/16:1(9Z)); CL(15:0cyclo/17:0cycw7c/17:0cycw7c/17:0cycw7c); CL(15:0cyclo/17:0cycw7c/17:0cycw7c/18:1(9Z)); CL(15:0cyclo/17:0cycw7c/17:0cycw7c/19:0cycv8c); CL(15:0cyclo/17:0cycw7c/18:1(9Z)/17:0cycw7c); CL(15:0cyclo/17:0cycw7c/18:1(9Z)/18:1(9Z)); CL(15:0cyclo/17:0cycw7c/19:0cycv8c/17:0cycw7c); CL(15:0cyclo/18:1(9Z)/14:0/15:0cyclo); CL(15:0cyclo/18:1(9Z)/14:0/18:1(9Z)); CL(15:0cyclo/18:1(9Z)/15:0cyclo/14:0); CL(15:0cyclo/18:1(9Z)/15:0cyclo/17:0cycw7c); CL(15:0cyclo/18:1(9Z)/15:0cyclo/18:1(9Z)); CL(15:0cyclo/18:1(9Z)/15:0cyclo/19:0cycv8c); CL(15:0cyclo/18:1(9Z)/16:0/16:0); CL(15:0cyclo/18:1(9Z)/16:0/18:1(9Z)); CL(15:0cyclo/18:1(9Z)/16:1(9Z)/16:1(9Z)); CL(15:0cyclo/18:1(9Z)/16:1(9Z)/18:1(9Z)); CL(15:0cyclo/18:1(9Z)/17:0cycw7c/15:0cyclo); CL(15:0cyclo/18:1(9Z)/17:0cycw7c/17:0cycw7c); CL(15:0cyclo/18:1(9Z)/17:0cycw7c/18:1(9Z)); CL(15:0cyclo/18:1(9Z)/18:1(9Z)/14:0); CL(15:0cyclo/18:1(9Z)/18:1(9Z)/15:0cyclo); CL(15:0cyclo/18:1(9Z)/18:1(9Z)/16:0); CL(15:0cyclo/18:1(9Z)/18:1(9Z)/16:1(9Z)); CL(15:0cyclo/18:1(9Z)/18:1(9Z)/17:0cycw7c); CL(15:0cyclo/18:1(9Z)/18:1(9Z)/18:1(9Z)); CL(15:0cyclo/18:1(9Z)/18:1(9Z)/19:0cycv8c); CL(15:0cyclo/18:1(9Z)/19:0cycv8c/15:0cyclo); CL(15:0cyclo/18:1(9Z)/19:0cycv8c/18:1(9Z)); CL(15:0cyclo/18:1(9Z)/19:0cycv8c/19:0cycv8c); CL(15:0cyclo/19:0cycv8c/14:0/15:0cyclo); CL(15:0cyclo/19:0cycv8c/14:0/19:0cycv8c); CL(15:0cyclo/19:0cycv8c/15:0cyclo/14:0); CL(15:0cyclo/19:0cycv8c/15:0cyclo/17:0cycw7c); CL(15:0cyclo/19:0cycv8c/15:0cyclo/19:0cycv8c); CL(15:0cyclo/19:0cycv8c/16:0/16:0); CL(15:0cyclo/19:0cycv8c/16:0/19:0cycv8c); CL(15:0cyclo/19:0cycv8c/16:1(9Z)/16:1(9Z)); CL(15:0cyclo/19:0cycv8c/16:1(9Z)/19:0cycv8c); CL(15:0cyclo/19:0cycv8c/17:0cycw7c/15:0cyclo); CL(15:0cyclo/19:0cycv8c/17:0cycw7c/17:0cycw7c); CL(15:0cyclo/19:0cycv8c/18:1(9Z)/18:1(9Z)); CL(15:0cyclo/19:0cycv8c/18:1(9Z)/19:0cycv8c); CL(15:0cyclo/19:0cycv8c/19:0cycv8c/14:0); CL(15:0cyclo/19:0cycv8c/19:0cycv8c/15:0cyclo); CL(15:0cyclo/19:0cycv8c/19:0cycv8c/16:0); CL(15:0cyclo/19:0cycv8c/19:0cycv8c/16:1(9Z)); CL(15:0cyclo/19:0cycv8c/19:0cycv8c/18:1(9Z)); CL(15:0cyclo/19:0cycv8c/19:0cycv8c/19:0cycv8c); CL(16:0/10:0(3-OH)/16:0/10:0(3-OH)); CL(16:0/14:0(3-OH)/16:0/14:0(3-OH)); CL(16:0/14:0/14:0/16:0); CL(16:0/14:0/14:0/16:1(9Z)); CL(16:0/14:0/14:0/18:1(9Z)); CL(16:0/14:0/14:0/19:0cycv8c); CL(16:0/14:0/16:0/14:0)

Protein: Putative cardiolipin synthase ybhO (ybhO); also called CL synthase